follicular thyroid carcinoma
Homo sapiens, PhosphoSitePlus disease-associated sites

Proteins with increased modification (2):
- CDKN1B (cyclin dependent kinase inhibitor 1B): T157-p increased; T198-p increased; PMID 15743786
- AKT1 (AKT serine/threonine kinase 1): S473-p increased; PMID 15743786
